Chronic psychological stress disrupts lacrimal gland homeostasis via neuroendocrine activation and circadian output decoupling
Stress-Induced Disruption of Circadian and Neuroimmune Networks in Lacrimal Glands Drives Dry Eye Pathogenesis. Mengru Ba, et al. Invest Ophthalmol Vis Sci. 2025 Dec;66(15). PMC12720191, F15

Chronic psychological stress disrupts lacrimal gland homeostasis via neuroendocrine activation and circadian output decoupling. The schematic depicts the relationship between neuroendocrine signaling, core clock gene oscillation, circadian output pathways (immune, neural, metabolic, and proliferative), and tear secretion. Pharmacological interventions targeting β-adrenergic receptors (propranolol) or glucocorticoid synthesis (metyrapone) are indicated
